Ortholog: sterol regulatory element-binding transcription factor 1
KEGG ortholog K07197
Symbol: SREBP1, SREBF1

Pathways:
- AMPK signaling pathway (map04152)
- map04900 (map04900)
- Insulin signaling pathway (map04910)
- Insulin resistance (map04931)
- Non-alcoholic fatty liver disease (map04932)
- Alcoholic liver disease (map04936)

Diseases:
- Ichthyosis follicularis, alopecia, and photophobia syndrome (H00740)
- Hereditary mucoepithelial dysplasia (H02944)

Functional classification:
- KEGG Orthology (KO) > Brite Hierarchies > Protein families: genetic information processing > Transcription factors
- KEGG Orthology (KO) > Brite Hierarchies > Protein families: genetic information processing > Membrane trafficking
- Transcription factors > Eukaryotic type > Basic helix-loop-helix/leucine zipper (bHLH-ZIP) > Ubiquitous bHLH-ZIP factors
- Membrane trafficking > Endoplasmic reticulum (ER) - Golgi transport > Others > Others
- Membrane trafficking > Autophagy > Mitophagy > Other mitophagy associated  proteins

Genes in model organisms:
- Homo sapiens (human): SREBF1
- Mus musculus (house mouse): Srebf1
- Drosophila melanogaster (fruit fly): SREBP
- Rattus norvegicus (rat): Srebf1
- Danio rerio (zebrafish): srebf1

References:
- Yokoyama C et al. SREBP-1, a basic-helix-loop-helix-leucine zipper protein that controls transcription of the low density lipoprotein receptor gene. Cell 75:187-97 (1993) PMID:8402897
- Hagen RM et al. An allostatic control of membrane lipid composition by SREBP1. FEBS Lett 584:2689-98 (2010) doi:10.1016/j.febslet.2010.04.004
